atr (ZFIN:ZDB-GENE-070912-458)
GO-CAM causal activity model. Organism: Danio rerio.

Annotated activities:
- atr acts causally upstream of or within regulation of heart looping [PMID 26908596]
- atr acts causally upstream of or within cilium assembly [PMID 26908596]
- atr acts causally upstream of or within determination of pancreatic left/right asymmetry [PMID 26908596]
- atr acts causally upstream of or within determination of left/right asymmetry in lateral mesoderm [PMID 26908596]
- atr acts causally upstream of or within intrinsic apoptotic signaling pathway in response to DNA damage [PMID 18510930]